cyp26c1 (ZFIN:ZDB-GENE-050714-2)
Organism: Danio rerio
Type: Gene Ontology causal activity model

Annotated activities:
- cyp26c1 acts causally upstream of or within hindbrain development [genetic interaction: PMID 17164423]
- cyp26c1 acts causally upstream of or within pectoral fin development [mutant phenotype: PMID 27861128]
- cyp26c1 acts causally upstream of or within rhombomere 4 morphogenesis [genetic interaction: PMID 17164423]
- cyp26c1 acts causally upstream of or within outflow tract morphogenesis [genetic interaction: PMID 27893754]
- cyp26c1 acts causally upstream of or within retinoic acid metabolic process [direct assay: PMID 16455818]
- cyp26c1 acts causally upstream of or within atrial cardiac muscle cell development [genetic interaction: PMID 24667328]
- cyp26c1 acts causally upstream of or within vasculature development [genetic interaction: PMID 24667328]